Pathway: glycerol degradation via glycerol kinase pathway
Organism: Gillisella ampelina (strain ATCC BAA-846 / DSM 112012 / S4) (Agrobacterium vitis)

Class: Polyol metabolism

Sub-pathway: sn-glycerol 3-phosphate from glycerol
Step 1 of 1: Glycerol kinase, gene glpK (Avi_3316), UniProt B9JZR4, EC 2.7.1.30
  glycerol + ATP = sn-glycerol 3-phosphate + ADP + H(+) [RHEA:21644]
  Regulation: Inhibited by fructose 1,6-bisphosphate (FBP).
  Function: Key enzyme in the regulation of glycerol uptake and metabolism. Catalyzes the phosphorylation of glycerol to yield sn-glycerol 3-phosphate.
  Evidence for the pathway: by sequence model
